Caption: Comparison of the levels of conservation of the 'terpenoid biosynthesis' pathway according to different sources (Swiss-Prot, KEGG and FUNGIpath). The level of conservation of each EC number involved in the 'terpenoid biosynthesis' pathway was computed in FUNGIpath (rectangle) and two public sources. The coloured triangles represent the Swiss-Prot data for the 17 species shared with FUNGIpath. The coloured circles stand for the KEGG data for the 12 species shared with FUNGIpath.
Paper: FUNGIpath: a tool to assess fungal metabolic pathways predicted by orthology. Sandrine Grossetête, et al. BMC Genomics. 2010;11:81-81. PMC2829015, F3
Pathway figure: Comparison of the levels of conservation of the 'terpenoid biosynthesis' pathway according to different sources (Swiss-Prot, KEGG and FUNGIpath)
